TFCP2L1 (Homo sapiens): relations recorded in PhosphoSitePlus

TFCP2L1 has its phosphorylation controlled by CDK1 [PMID 31709755].